Schematic map of the mitochondrial genome

Organism: Plasmodium falciparum 3D7
Source: Malaria Parasite Metabolic Pathways (MPMP)

Category: Physiology > Mitochondrial functions

Proteins in the map:
- COB: mal_mito_3 (apocytochrome b (cyb))
